2-(4-morpholinyl)-8-phenyl-4H-1-benzopyran-4-one (part 1 of 10)
Homo sapiens, Comparative Toxicogenomics Database, MeSH C085911

2-(4-morpholinyl)-8-phenyl-4H-1-benzopyran-4-one results in decreased expression of protein:
- ABCC5, AKR1B10, HMOX1, NFE2L2 (PMID 23994249)
- CDH2, TWIST1, VIM, ZEB1 (PMID 39818140)
- HK2, LDHA, MYC, SLC2A1 (PMID 35122754)
- BIRC2, BIRC3, CFLAR (PMID 12970779)
- CCND1, CCND3, CCNE1 (PMID 14757120)
- CCNA2, MCL1 (PMID 17148679)
- FASN, SREBF1 (PMID 30205135)
- ABCB1 (PMID 23466342)
- AURKB (PMID 21530604)
- BCL2 (PMID 20386985)
- BCL2L1 (PMID 14762343)
- BIRC5 (PMID 15065019)
- CD274 (PMID 29960019)
- CLDN5 (PMID 32404561)
- CXCL8 (PMID 23099361)
- DDIT4 (PMID 17307335)
- EEF1A2 (PMID 19738051)
- FOSL1 (PMID 18606715)
- GLI1 (PMID 25945059)
- HIF1A (PMID 14726529)
- HSP27 (PMID 15665116)
- HSPB8 (PMID 21233418)
- JUN (PMID 38477013)
- MMP10 (PMID 24122885)
- MMP9 (PMID 18424783)
- MTOR (PMID 32687844)
- PIN1 (PMID 20804812)
- PTGS2 (PMID 29894800)
- SNAI1 (PMID 23921149)
- TNFAIP3 (PMID 21173233)
- VEGFA (PMID 16638750)
- XIAP (PMID 18071906)

2-(4-morpholinyl)-8-phenyl-4H-1-benzopyran-4-one results in decreased expression of mRNA:
- CDH2, SNAI1, TWIST1, VIM, ZEB1 (PMID 39818140)
- GCLC, GCLM, GSS (PMID 19073151)
- AXIN2, CCND1 (PMID 31758290)
- BIRC2, BIRC5 (PMID 15065019)
- ERBB2, FASN (PMID 30205135)
- MMP2, MMP9 (PMID 23566884)
- ABCB1 (PMID 23466342)
- AKT1 (PMID 27338800)
- CCNB1 (PMID 34677630)
- CD274 (PMID 29960019)
- DDIT4 (PMID 17307335)
- FAS (PMID 20665104)
- MIR21 (PMID 23272133)
- VEGFA (PMID 15930297)

2-(4-morpholinyl)-8-phenyl-4H-1-benzopyran-4-one results in increased expression of protein:
- BECN1, IL18, IL1B, NOS2, PTGS2 (PMID 30726812)
- CDKN1A, TP53 (PMID 15001399)
- TNFRSF10A, TNFSF10 (PMID 21179458)
- AKT1 (PMID 19457607)
- BAX (PMID 20386985)
- CDH1 (PMID 23921149)
- CDKN1B (PMID 11322924)
- EEF1A2 (PMID 37051183)
- EIF4G2 (PMID 18491231)
- HIF1A (PMID 34978009)
- MDM2 (PMID 16412023)
- PDCD4 (PMID 17259349)
- TNFRSF10B (PMID 16434995)

2-(4-morpholinyl)-8-phenyl-4H-1-benzopyran-4-one results in decreased phosphorylation of protein:
- BAD, PRKCZ (PMID 12970779)
- EIF4EBP1, RPS6 (PMID 12939469)
- GSK3A, GSK3B (PMID 21821001)
- MAPK1, MAPK3 (PMID 14757120)
- AKT1 (PMID 12640124)
- CHUK (PMID 20386985)
- CREB1 (PMID 25605016)
- EIF4E (PMID 26282490)
- FOXO3 (PMID 23099361)
- FOXO4 (PMID 30726812)
- MTOR (PMID 17148679)
- PRKCD (PMID 20082316)
- RPS6KB1 (PMID 21976531)

2-(4-morpholinyl)-8-phenyl-4H-1-benzopyran-4-one results in decreased activity of protein:
- AKT1 (PMID 12556562)
- FSHB (PMID 23254195)
- GCLM (PMID 16972261)
- HIF1A (PMID 15631803)
- IP6K1 (PMID 29042286)
- MALT1 (PMID 21173233)
- PIK3CG (PMID 16794257)
- TF (PMID 19238537)

2-(4-morpholinyl)-8-phenyl-4H-1-benzopyran-4-one affects the localization of protein:
- BAX, CYCS (PMID 15942663)
- NUP153, NUP88 (PMID 20041180)
- OCLN (PMID 19297429)
- PRKCD (PMID 20082316)
- PRKCZ (PMID 15735031)
- RELA (PMID 20386985)

2-(4-morpholinyl)-8-phenyl-4H-1-benzopyran-4-one results in increased expression of mRNA:
- BCL2, BIRC5 (PMID 22046442)
- CDKN1A, TP53 (PMID 34677630)
- CCND2 (PMID 14745455)
- CDH1 (PMID 39818140)
- MIR2110 (PMID 38477013)
- PDCD4 (PMID 17259349)

2-(4-morpholinyl)-8-phenyl-4H-1-benzopyran-4-one results in increased cleavage of protein:
- CASP3, CASP7, PARP1 (PMID 14688022)
- CASP1 (PMID 30726812)
- CASP9 (PMID 16412023)

2-(4-morpholinyl)-8-phenyl-4H-1-benzopyran-4-one results in increased phosphorylation of protein:
- MAPK1, MAPK3 (PMID 19139269)
- MAPK9 (PMID 14688022)
- TP53 (PMID 25305377)

2-(4-morpholinyl)-8-phenyl-4H-1-benzopyran-4-one results in increased activity of protein:
- CASP3, CASP8 (PMID 15942663)
- GSK3B (PMID 15753396)

2-(4-morpholinyl)-8-phenyl-4H-1-benzopyran-4-one results in decreased susceptibility to protein:
- IGF2 (PMID 24055520)
- MT3 (PMID 19767621)
- TGFB1 (PMID 17082237)

2-(4-morpholinyl)-8-phenyl-4H-1-benzopyran-4-one results in decreased expression of protein modified form:
- PIK3R1, RELA (PMID 30911355)
- RPS6KB1 (PMID 23255002)

2-(4-morpholinyl)-8-phenyl-4H-1-benzopyran-4-one results in increased degradation of protein:
- BCL2L1, MCL1 (PMID 21821001)

2-(4-morpholinyl)-8-phenyl-4H-1-benzopyran-4-one results in increased expression of:
- TNFRSF10A, TNFRSF10B (PMID 15942663)

2-(4-morpholinyl)-8-phenyl-4H-1-benzopyran-4-one results in increased expression of protein alternative form:
- BCL2L11 (PMID 21179458)

2-(4-morpholinyl)-8-phenyl-4H-1-benzopyran-4-one results in decreased methylation of promoter:
- CCND2 (PMID 14745455)

2-(4-morpholinyl)-8-phenyl-4H-1-benzopyran-4-one results in decreased expression of protein alternative form:
- CFLAR (PMID 16434995)

2-(4-morpholinyl)-8-phenyl-4H-1-benzopyran-4-one affects the susceptibility to protein:
- FAS (PMID 31445927)

2-(4-morpholinyl)-8-phenyl-4H-1-benzopyran-4-one results in increased expression of ascorbate-2-phosphate results in increased expression of mRNA:
- IGF1 (PMID 19416266)

2-(4-morpholinyl)-8-phenyl-4H-1-benzopyran-4-one results in increased lipidation of protein:
- MAP1LC3B (PMID 35123989)

2-(4-morpholinyl)-8-phenyl-4H-1-benzopyran-4-one affects the expression of mRNA:
- MCL1 (PMID 22046442)

2-(4-morpholinyl)-8-phenyl-4H-1-benzopyran-4-one analog results in decreased expression of protein:
- PIK3CB (PMID 35122754)

2-(4-morpholinyl)-8-phenyl-4H-1-benzopyran-4-one results in increased susceptibility to protein:
- TNF (PMID 31445927)

2-(4-morpholinyl)-8-phenyl-4H-1-benzopyran-4-one results in decreased secretion of protein:
- VEGFA (PMID 27338800)

2-(4-morpholinyl)-8-phenyl-4H-1-benzopyran-4-one results in decreased stability of mRNA:
- XRCC1 (PMID 26046675)

2-(4-morpholinyl)-8-phenyl-4H-1-benzopyran-4-one results in decreased stability of protein:
- XRCC1 (PMID 26046675)

Interactions in context:
- 2-(4-morpholinyl)-8-phenyl-4H-1-benzopyran-4-one inhibits the reaction [erucin results in increased expression of ABCC2 mRNA] (PMID 15896333)
- 2-(4-morpholinyl)-8-phenyl-4H-1-benzopyran-4-one inhibits the reaction [ERBB2 results in increased expression of ABCG2 mRNA] (PMID 21712253)
- 2-(4-morpholinyl)-8-phenyl-4H-1-benzopyran-4-one inhibits the reaction [ERBB2 results in increased expression of ABCG2 protein] (PMID 21712253)
- 2-(4-morpholinyl)-8-phenyl-4H-1-benzopyran-4-one inhibits the reaction [[BCR protein mutant form binds to ABL1 protein mutant form] which results in increased chemical synthesis of Histamine] (PMID 16849647)
- 2-(4-morpholinyl)-8-phenyl-4H-1-benzopyran-4-one inhibits the reaction [[BCR protein mutant form binds to ABL1 protein mutant form] which results in increased expression of HDC mRNA] (PMID 16849647)
- 2-(4-morpholinyl)-8-phenyl-4H-1-benzopyran-4-one inhibits the reaction [nickel monoxide analog results in increased expression of ACTA2 protein] (PMID 33895847)
- 2-(4-morpholinyl)-8-phenyl-4H-1-benzopyran-4-one affects the reaction [1-Methyl-4-phenylpyridinium affects the expression of ACVR2B mRNA] (PMID 12710931)
- 2-(4-morpholinyl)-8-phenyl-4H-1-benzopyran-4-one inhibits the reaction [panaxytriol results in increased activity of AKR1C2 protein] (PMID 18826220)
- 2-(4-morpholinyl)-8-phenyl-4H-1-benzopyran-4-one inhibits the reaction [cadmium acetate results in increased expression of AKR1C3 protein] (PMID 21787718)
- 2-(4-morpholinyl)-8-phenyl-4H-1-benzopyran-4-one inhibits the reaction [panaxytriol results in increased activity of AKR1C3 protein] (PMID 18826220)
- 2-(4-morpholinyl)-8-phenyl-4H-1-benzopyran-4-one affects the localization of [PDK1 protein binds to AKT1 protein] (PMID 20361045)
- 2-(4-morpholinyl)-8-phenyl-4H-1-benzopyran-4-one affects the reaction [1-Methyl-4-phenylpyridinium affects the expression of AKT1 mRNA] (PMID 12710931)
- 2-(4-morpholinyl)-8-phenyl-4H-1-benzopyran-4-one affects the reaction [Sijunzi decoction results in decreased phosphorylation of AKT1 protein] (PMID 36343798)
- 2-(4-morpholinyl)-8-phenyl-4H-1-benzopyran-4-one analog results in decreased expression of and results in decreased phosphorylation of AKT1 protein (PMID 35122754)
- [2-(4-morpholinyl)-8-phenyl-4H-1-benzopyran-4-one co-treated with Benzo(a)pyrene] results in decreased phosphorylation of AKT1 protein (PMID 30726812)
- [2-(4-morpholinyl)-8-phenyl-4H-1-benzopyran-4-one co-treated with Estradiol] results in decreased phosphorylation of AKT1 protein (PMID 31614463)
- [2-(4-morpholinyl)-8-phenyl-4H-1-benzopyran-4-one co-treated with Quercetin] inhibits the reaction [INS protein results in increased phosphorylation of AKT1 protein] (PMID 18359480)
- [2-(4-morpholinyl)-8-phenyl-4H-1-benzopyran-4-one co-treated with Quercetin] results in decreased phosphorylation of AKT1 protein (PMID 20658310)
- 2-(4-morpholinyl)-8-phenyl-4H-1-benzopyran-4-one inhibits the reaction [1,3-dichloro-2-propanol results in increased phosphorylation of AKT1 protein] (PMID 33581215)
- 2-(4-morpholinyl)-8-phenyl-4H-1-benzopyran-4-one inhibits the reaction [1-Methyl-4-phenylpyridinium results in increased phosphorylation of AKT1 protein] (PMID 37051183)
- 2-(4-morpholinyl)-8-phenyl-4H-1-benzopyran-4-one inhibits the reaction [2,2',4,4'-tetrabromodiphenyl ether results in increased phosphorylation of AKT1 protein] (PMID 25784559)
- 2-(4-morpholinyl)-8-phenyl-4H-1-benzopyran-4-one inhibits the reaction [2,3',4,4',5-pentachlorobiphenyl results in increased phosphorylation of AKT1 protein] (PMID 25644787)
- 2-(4-morpholinyl)-8-phenyl-4H-1-benzopyran-4-one inhibits the reaction [27-hydroxycholesterol results in increased phosphorylation of AKT1 protein] (PMID 33131013, 38180513)
- 2-(4-morpholinyl)-8-phenyl-4H-1-benzopyran-4-one inhibits the reaction [(4-(((2-(3-fluoro-4-(trifluoromethyl)phenyl)-4-methyl-1,3-thiazol-5-yl)methyl)sulfanyl)-2-methylphenoxy)acetic acid results in increased phosphorylation of AKT1 protein] (PMID 19906781)
- 2-(4-morpholinyl)-8-phenyl-4H-1-benzopyran-4-one inhibits the reaction [4-(3-(2-propyl-3-hydroxy-4-acetyl)phenoxy)propyloxyphenoxy acetic acid results in increased phosphorylation of AKT1 protein] (PMID 19906781)
- 2-(4-morpholinyl)-8-phenyl-4H-1-benzopyran-4-one inhibits the reaction [4-hydroxyestradiol results in increased phosphorylation of AKT1 protein] (PMID 15050414)
- 2-(4-morpholinyl)-8-phenyl-4H-1-benzopyran-4-one inhibits the reaction [4-(N-methyl-N-nitrosamino)-1-(3-pyridyl)-1-butanone results in increased phosphorylation of AKT1 protein] (PMID 34784199)
- 2-(4-morpholinyl)-8-phenyl-4H-1-benzopyran-4-one inhibits the reaction [4-(N-methyl-N-nitrosamino)-1-(3-pyridyl)-1-butanone results in increased phosphorylation of and results in increased activity of AKT1 protein] (PMID 12511591)
- 2-(4-morpholinyl)-8-phenyl-4H-1-benzopyran-4-one inhibits the reaction [Acetylcysteine results in increased activity of and results in increased phosphorylation of AKT1 protein] (PMID 21055460)
- 2-(4-morpholinyl)-8-phenyl-4H-1-benzopyran-4-one inhibits the reaction [arsenite results in increased activity of AKT1 protein] (PMID 22040890)
- 2-(4-morpholinyl)-8-phenyl-4H-1-benzopyran-4-one inhibits the reaction [arsenite results in increased phosphorylation of and results in increased activity of AKT1 protein] (PMID 11788791)
- 2-(4-morpholinyl)-8-phenyl-4H-1-benzopyran-4-one inhibits the reaction [Atrazine results in decreased expression of and results in decreased phosphorylation of AKT1 protein] (PMID 27431321)
- 2-(4-morpholinyl)-8-phenyl-4H-1-benzopyran-4-one inhibits the reaction [BDNF protein results in increased phosphorylation of AKT1 protein] (PMID 19962417)
- 2-(4-morpholinyl)-8-phenyl-4H-1-benzopyran-4-one inhibits the reaction [bisphenol A results in increased phosphorylation of AKT1 protein] (PMID 19956873)
- 2-(4-morpholinyl)-8-phenyl-4H-1-benzopyran-4-one inhibits the reaction [[Cadmium Chloride results in increased abundance of Cadmium] which results in increased phosphorylation of AKT1 protein] (PMID 33075233)
- 2-(4-morpholinyl)-8-phenyl-4H-1-benzopyran-4-one inhibits the reaction [Cadmium Chloride results in increased cleavage of AKT1 protein] (PMID 25118938)
- 2-(4-morpholinyl)-8-phenyl-4H-1-benzopyran-4-one inhibits the reaction [Cadmium Chloride results in increased phosphorylation of AKT1 protein] (PMID 24057571)
- 2-(4-morpholinyl)-8-phenyl-4H-1-benzopyran-4-one inhibits the reaction [Cadmium results in increased phosphorylation of AKT1 protein] (PMID 29993192)
- 2-(4-morpholinyl)-8-phenyl-4H-1-benzopyran-4-one inhibits the reaction [Caffeine results in increased phosphorylation of AKT1 protein] (PMID 18201823)
- 2-(4-morpholinyl)-8-phenyl-4H-1-benzopyran-4-one inhibits the reaction [Camptothecin results in increased phosphorylation of AKT1 protein] (PMID 30851366)
- 2-(4-morpholinyl)-8-phenyl-4H-1-benzopyran-4-one inhibits the reaction [Capsaicin results in increased phosphorylation of AKT1 protein] (PMID 19059400, 19139269, 21474332)
- 2-(4-morpholinyl)-8-phenyl-4H-1-benzopyran-4-one inhibits the reaction [Cholesterol, HDL results in increased phosphorylation of and results in increased activity of AKT1 protein] (PMID 12821261)
- 2-(4-morpholinyl)-8-phenyl-4H-1-benzopyran-4-one inhibits the reaction [[Cholesterol, HDL results in increased phosphorylation of and results in increased activity of AKT1 protein] which results in decreased degradation of NOS3 protein] (PMID 12821261)
- 2-(4-morpholinyl)-8-phenyl-4H-1-benzopyran-4-one inhibits the reaction [[Clioquinol co-treated with Copper] results in increased phosphorylation of AKT1 protein] (PMID 16648635)
- 2-(4-morpholinyl)-8-phenyl-4H-1-benzopyran-4-one inhibits the reaction [Copper results in increased phosphorylation of and results in increased activity of AKT1 protein] (PMID 16973122)
- 2-(4-morpholinyl)-8-phenyl-4H-1-benzopyran-4-one inhibits the reaction [Copper Sulfate results in increased phosphorylation of and results in increased activity of AKT1 protein] (PMID 16973122)
- 2-(4-morpholinyl)-8-phenyl-4H-1-benzopyran-4-one inhibits the reaction [Cotinine results in increased phosphorylation of AKT1 protein] (PMID 22687995)
- 2-(4-morpholinyl)-8-phenyl-4H-1-benzopyran-4-one inhibits the reaction [Curcumin results in increased phosphorylation of AKT1 protein] (PMID 20938987)
- 2-(4-morpholinyl)-8-phenyl-4H-1-benzopyran-4-one inhibits the reaction [cyanoginosin LR results in increased phosphorylation of AKT1 protein] (PMID 26506538)
- 2-(4-morpholinyl)-8-phenyl-4H-1-benzopyran-4-one inhibits the reaction [DEFA1 protein results in increased phosphorylation of AKT1 protein] (PMID 19814765)
- 2-(4-morpholinyl)-8-phenyl-4H-1-benzopyran-4-one inhibits the reaction [DEFA2 protein results in increased phosphorylation of AKT1 protein] (PMID 19814765)
- 2-(4-morpholinyl)-8-phenyl-4H-1-benzopyran-4-one inhibits the reaction [Diethylhexyl Phthalate results in increased expression of AKT1 mRNA] (PMID 23793038)
- 2-(4-morpholinyl)-8-phenyl-4H-1-benzopyran-4-one inhibits the reaction [Diethylhexyl Phthalate results in increased phosphorylation of AKT1 protein] (PMID 19956873)
- 2-(4-morpholinyl)-8-phenyl-4H-1-benzopyran-4-one inhibits the reaction [Dronabinol results in increased phosphorylation of AKT1 protein] (PMID 12834810)
- 2-(4-morpholinyl)-8-phenyl-4H-1-benzopyran-4-one inhibits the reaction [EGF protein results in increased phosphorylation of AKT1 protein] (PMID 16343977, 16472761, 16619521)
- 2-(4-morpholinyl)-8-phenyl-4H-1-benzopyran-4-one inhibits the reaction [Endosulfan results in increased phosphorylation of AKT1 protein] (PMID 32044604)
- 2-(4-morpholinyl)-8-phenyl-4H-1-benzopyran-4-one inhibits the reaction [Estradiol results in increased phosphorylation of AKT1 protein] (PMID 23000059)
- 2-(4-morpholinyl)-8-phenyl-4H-1-benzopyran-4-one inhibits the reaction [Ethanol results in increased phosphorylation of AKT1 protein] (PMID 33516933)
- 2-(4-morpholinyl)-8-phenyl-4H-1-benzopyran-4-one inhibits the reaction [euscaphic acid inhibits the reaction [Oxygen deficiency results in increased phosphorylation of AKT1 protein]] (PMID 32298737)
- 2-(4-morpholinyl)-8-phenyl-4H-1-benzopyran-4-one inhibits the reaction [FGF2 protein results in increased phosphorylation of AKT1 protein] (PMID 15631803)
- 2-(4-morpholinyl)-8-phenyl-4H-1-benzopyran-4-one inhibits the reaction [[FGF7 protein results in increased phosphorylation of AKT1 protein] which results in increased expression of ESR1 protein] (PMID 19661335)
- 2-(4-morpholinyl)-8-phenyl-4H-1-benzopyran-4-one inhibits the reaction [Furazolidone results in decreased phosphorylation of AKT1 protein] (PMID 26687534)
- 2-(4-morpholinyl)-8-phenyl-4H-1-benzopyran-4-one inhibits the reaction [gadodiamide results in increased phosphorylation of AKT1 protein] (PMID 19561517)
- 2-(4-morpholinyl)-8-phenyl-4H-1-benzopyran-4-one inhibits the reaction [[Gallic Acid co-treated with gallocatechol co-treated with epigallocatechin gallate co-treated with epicatechin gallate] inhibits the reaction [Hydrogen Peroxide results in decreased phosphorylation of AKT1 protein]] (PMID 29061316)
- 2-(4-morpholinyl)-8-phenyl-4H-1-benzopyran-4-one inhibits the reaction [ginsenoside Rb1 results in increased phosphorylation of AKT1 protein] (PMID 19781563)
- 2-(4-morpholinyl)-8-phenyl-4H-1-benzopyran-4-one inhibits the reaction [hemistepsin results in decreased phosphorylation of AKT1 protein] (PMID 31830547)
- 2-(4-morpholinyl)-8-phenyl-4H-1-benzopyran-4-one inhibits the reaction [[HSPA1A protein co-treated with Formaldehyde] results in increased phosphorylation of AKT1 protein] (PMID 30600586)
- 2-(4-morpholinyl)-8-phenyl-4H-1-benzopyran-4-one inhibits the reaction [IGF1 protein inhibits the reaction [sodium arsenite results in decreased phosphorylation of AKT1 protein]] (PMID 37853848)
- 2-(4-morpholinyl)-8-phenyl-4H-1-benzopyran-4-one inhibits the reaction [IGF1 protein results in increased phosphorylation of AKT1 protein] (PMID 16682453)
- 2-(4-morpholinyl)-8-phenyl-4H-1-benzopyran-4-one inhibits the reaction [INS protein results in increased expression of AKT1 mRNA] (PMID 26364587)
- 2-(4-morpholinyl)-8-phenyl-4H-1-benzopyran-4-one inhibits the reaction [INS protein results in increased phosphorylation of AKT1 protein] (PMID 17550345, 18359480)
- 2-(4-morpholinyl)-8-phenyl-4H-1-benzopyran-4-one inhibits the reaction [KMUP 1 results in increased phosphorylation of AKT1 protein] (PMID 19962417)
- 2-(4-morpholinyl)-8-phenyl-4H-1-benzopyran-4-one inhibits the reaction [methanandamide results in increased phosphorylation of AKT1 protein] (PMID 12834810)
- 2-(4-morpholinyl)-8-phenyl-4H-1-benzopyran-4-one inhibits the reaction [[MIR21 mRNA results in decreased susceptibility to Cisplatin] which results in increased phosphorylation of AKT1 protein] (PMID 23466500)
- 2-(4-morpholinyl)-8-phenyl-4H-1-benzopyran-4-one inhibits the reaction [nickel chloride results in increased phosphorylation of AKT1 protein] (PMID 21837363)
- 2-(4-morpholinyl)-8-phenyl-4H-1-benzopyran-4-one inhibits the reaction [nickel monoxide analog results in increased phosphorylation of AKT1 protein] (PMID 33895847)
- 2-(4-morpholinyl)-8-phenyl-4H-1-benzopyran-4-one inhibits the reaction [Nicotine results in increased phosphorylation of AKT1 protein] (PMID 35929799)
- 2-(4-morpholinyl)-8-phenyl-4H-1-benzopyran-4-one inhibits the reaction [Nicotine results in increased phosphorylation of and results in increased activity of AKT1 protein] (PMID 12511591)
- 2-(4-morpholinyl)-8-phenyl-4H-1-benzopyran-4-one inhibits the reaction [Nifedipine promotes the reaction [[Hydrogen Peroxide co-treated with Simvastatin] results in increased phosphorylation of AKT1 protein]] (PMID 20562903)
- 2-(4-morpholinyl)-8-phenyl-4H-1-benzopyran-4-one inhibits the reaction [NLRC5 protein results in increased expression of AKT1 mRNA] (PMID 27338800)
- 2-(4-morpholinyl)-8-phenyl-4H-1-benzopyran-4-one inhibits the reaction [NLRC5 protein results in increased phosphorylation of AKT1 protein] (PMID 27338800)
- 2-(4-morpholinyl)-8-phenyl-4H-1-benzopyran-4-one inhibits the reaction [NTS protein results in increased phosphorylation of and results in increased activity of AKT1 protein] (PMID 15177934)
- 2-(4-morpholinyl)-8-phenyl-4H-1-benzopyran-4-one inhibits the reaction [Oxygen deficiency results in increased phosphorylation of AKT1 protein] (PMID 26974319, 32298737)
- 2-(4-morpholinyl)-8-phenyl-4H-1-benzopyran-4-one inhibits the reaction [[oxyphylla A co-treated with APP protein] results in increased phosphorylation of AKT1 protein] (PMID 35024177)
- 2-(4-morpholinyl)-8-phenyl-4H-1-benzopyran-4-one inhibits the reaction [Paclitaxel results in increased activity of AKT1 protein] (PMID 16211241)
- 2-(4-morpholinyl)-8-phenyl-4H-1-benzopyran-4-one inhibits the reaction [Particulate Matter results in increased phosphorylation of AKT1 protein] (PMID 26942697, 27295300)
- 2-(4-morpholinyl)-8-phenyl-4H-1-benzopyran-4-one inhibits the reaction [PDGFB protein results in increased phosphorylation of and results in increased activity of AKT1 protein] (PMID 15919668)
- 2-(4-morpholinyl)-8-phenyl-4H-1-benzopyran-4-one inhibits the reaction [Phosphates results in increased phosphorylation of AKT1 protein] (PMID 16763222)
- 2-(4-morpholinyl)-8-phenyl-4H-1-benzopyran-4-one inhibits the reaction [Phosphocreatine inhibits the reaction [Hydrogen Peroxide results in decreased phosphorylation of AKT1 protein]] (PMID 37648050)
- 2-(4-morpholinyl)-8-phenyl-4H-1-benzopyran-4-one inhibits the reaction [Polychlorinated Biphenyls analog results in increased phosphorylation of AKT1 protein] (PMID 24361488)
- 2-(4-morpholinyl)-8-phenyl-4H-1-benzopyran-4-one inhibits the reaction [propazine results in decreased expression of and results in decreased phosphorylation of AKT1 protein] (PMID 27431321)
- 2-(4-morpholinyl)-8-phenyl-4H-1-benzopyran-4-one inhibits the reaction [PTK2 protein promotes the reaction [Doxorubicin results in increased phosphorylation of AKT1 protein]] (PMID 16168102)
- 2-(4-morpholinyl)-8-phenyl-4H-1-benzopyran-4-one inhibits the reaction [Resveratrol inhibits the reaction [Glucose results in decreased phosphorylation of AKT1 protein]] (PMID 27049278)
- 2-(4-morpholinyl)-8-phenyl-4H-1-benzopyran-4-one inhibits the reaction [Resveratrol inhibits the reaction [Hydrogen Peroxide results in decreased phosphorylation of AKT1 protein]] (PMID 27049278)
- 2-(4-morpholinyl)-8-phenyl-4H-1-benzopyran-4-one inhibits the reaction [Resveratrol results in increased phosphorylation of AKT1 protein] (PMID 27049278)
- 2-(4-morpholinyl)-8-phenyl-4H-1-benzopyran-4-one inhibits the reaction [[Rosiglitazone co-treated with IAPP protein] results in increased phosphorylation of AKT1 protein] (PMID 16204373)
- 2-(4-morpholinyl)-8-phenyl-4H-1-benzopyran-4-one inhibits the reaction [Simazine results in decreased expression of and results in decreased phosphorylation of AKT1 protein] (PMID 27431321)
- 2-(4-morpholinyl)-8-phenyl-4H-1-benzopyran-4-one inhibits the reaction [Simvastatin promotes the reaction [[Nifedipine co-treated with Hydrogen Peroxide] results in increased phosphorylation of AKT1 protein]] (PMID 20562903)
- 2-(4-morpholinyl)-8-phenyl-4H-1-benzopyran-4-one inhibits the reaction [Simvastatin results in increased phosphorylation of and results in increased activity of AKT1 protein] (PMID 12438947)
- 2-(4-morpholinyl)-8-phenyl-4H-1-benzopyran-4-one inhibits the reaction [[sodium arsenite results in increased abundance of Arsenic] which results in increased phosphorylation of AKT1 protein] (PMID 39818140)
- 2-(4-morpholinyl)-8-phenyl-4H-1-benzopyran-4-one inhibits the reaction [spiraeoside inhibits the reaction [Glucose results in decreased phosphorylation of AKT1 protein]] (PMID 32602595)
- 2-(4-morpholinyl)-8-phenyl-4H-1-benzopyran-4-one inhibits the reaction [Temozolomide results in increased phosphorylation of AKT1 protein] (PMID 31758290)
- 2-(4-morpholinyl)-8-phenyl-4H-1-benzopyran-4-one inhibits the reaction [terbutylazine results in decreased expression of and results in decreased phosphorylation of AKT1 protein] (PMID 27431321)
- 2-(4-morpholinyl)-8-phenyl-4H-1-benzopyran-4-one inhibits the reaction [Tetrachlorodibenzodioxin results in increased phosphorylation of AKT1 protein] (PMID 27312872)
- 2-(4-morpholinyl)-8-phenyl-4H-1-benzopyran-4-one inhibits the reaction [TGFB1 protein results in increased phosphorylation of AKT1 protein] (PMID 24727557)
- 2-(4-morpholinyl)-8-phenyl-4H-1-benzopyran-4-one inhibits the reaction [Thapsigargin results in increased phosphorylation of AKT1 protein] (PMID 15339911)
- 2-(4-morpholinyl)-8-phenyl-4H-1-benzopyran-4-one inhibits the reaction [titanium dioxide results in increased phosphorylation of AKT1 protein] (PMID 31068539)
- 2-(4-morpholinyl)-8-phenyl-4H-1-benzopyran-4-one inhibits the reaction [TNF protein results in increased phosphorylation of AKT1 protein] (PMID 22556157)
- 2-(4-morpholinyl)-8-phenyl-4H-1-benzopyran-4-one inhibits the reaction [tormentic acid inhibits the reaction [Oxygen deficiency results in increased phosphorylation of AKT1 protein]] (PMID 32298737)
- 2-(4-morpholinyl)-8-phenyl-4H-1-benzopyran-4-one inhibits the reaction [Tretinoin results in increased phosphorylation of AKT1 protein] (PMID 19176369)
- 2-(4-morpholinyl)-8-phenyl-4H-1-benzopyran-4-one inhibits the reaction [Trichloroethylene results in increased phosphorylation of AKT1 protein] (PMID 34896440)
- 2-(4-morpholinyl)-8-phenyl-4H-1-benzopyran-4-one inhibits the reaction [Ursodeoxycholic Acid results in increased phosphorylation of AKT1 protein] (PMID 19073151)
- 2-(4-morpholinyl)-8-phenyl-4H-1-benzopyran-4-one inhibits the reaction [Vehicle Emissions results in increased phosphorylation of AKT1 protein] (PMID 27295300)
- 2-(4-morpholinyl)-8-phenyl-4H-1-benzopyran-4-one inhibits the reaction [Zinc results in increased phosphorylation of AKT1 protein] (PMID 17513037)
- 2-(4-morpholinyl)-8-phenyl-4H-1-benzopyran-4-one inhibits the reaction [Zinc results in increased phosphorylation of and results in increased activity of AKT1 protein] (PMID 16973122)
- 2-(4-morpholinyl)-8-phenyl-4H-1-benzopyran-4-one inhibits the reaction [Zinc Sulfate results in increased phosphorylation of and results in increased activity of AKT1 protein] (PMID 16973122)
- 2-(4-morpholinyl)-8-phenyl-4H-1-benzopyran-4-one promotes the reaction [Arsenic Trioxide results in decreased phosphorylation of AKT1 protein] (PMID 20657188, 21594580, 21655183)
- 2-(4-morpholinyl)-8-phenyl-4H-1-benzopyran-4-one promotes the reaction [celastrol results in decreased phosphorylation of AKT1 protein] (PMID 31715269)
- 2-(4-morpholinyl)-8-phenyl-4H-1-benzopyran-4-one promotes the reaction [Cisplatin results in decreased phosphorylation of AKT1 protein] (PMID 14755253)
- 2-(4-morpholinyl)-8-phenyl-4H-1-benzopyran-4-one promotes the reaction [di-n-propyldithiocarbamate results in decreased expression of and results in decreased phosphorylation of AKT1 protein] (PMID 32687844)
- 2-(4-morpholinyl)-8-phenyl-4H-1-benzopyran-4-one promotes the reaction [fosbretabulin analog results in decreased expression of and results in decreased phosphorylation of AKT1 protein] (PMID 35122754)
- 2-(4-morpholinyl)-8-phenyl-4H-1-benzopyran-4-one promotes the reaction [kahweol results in decreased phosphorylation of AKT1 protein] (PMID 30205135)
- 2-(4-morpholinyl)-8-phenyl-4H-1-benzopyran-4-one promotes the reaction [Oligopeptides analog results in decreased phosphorylation of AKT1 protein] (PMID 24875536)
- 2-(4-morpholinyl)-8-phenyl-4H-1-benzopyran-4-one promotes the reaction [polyphenon E results in decreased phosphorylation of AKT1 protein] (PMID 23285096)
